Immune cell subsets promote stemness properties in CSCs
Bidirectional Crosstalk Between Cancer Stem Cells and Immune Cell Subsets. Luise Müller, et al. Front Immunol. 2020;11:140. PMC7013084, F2

Immune cell subsets promote stemness properties in CSCs. IL-6 secreted by TAMs can convert non-stem cancer cells into CSCs and foster their drug resistance. The secretion of TGF-β by M2 macrophages can support the EMT process and the acquisition of stem-cell properties. M2 macrophages also produce VEGF, which promotes angiogenesis and the tumorigenicity of CSCs. Furthermore, the secretion of pleiotrophin by TAMs supports the CSC-driven tumor growth through activation of the Akt pathway. Besides soluble molecules, macrophages can interact with CSCs via CD90 and EphA4 in a cell-cell-contact-dependent manner, inducing the production of IL-6, IL-8, and GM-CSF. MDSCs can facilitate the expression of microRNA101 in CSCs, which increases their tumorigenicity and metastatic potential. The secretion of NO and IL-6 by MDSCs leads to a STAT3-dependent increase of the stemness properties of CSCs. Furthermore, Tregs can enhance the expression of genes, which are associated with CSCs and secrete TGF-β, which promotes the EMT and dedifferentiation of cancer cells. Moreover, Th17 cells contribute to the formation of CSCs by secretion of IL-17. Low IFN-γ levels produced by Th1 cells and CD8+ T cells enhance the stemness of tumor cells by activation of the Akt pathway. Non-lytic interactions of CD8+ T cells further promote this process by inducing the expression of genes that are associated with cancer cell dedifferentiation.
